crotonobetainyl-CoA hydratase
Rhea reaction RHEA:28338

Enzyme classification: EC 4.2.1.149, crotonobetainyl-CoA hydratase
Equation: (R)-carnitinyl-CoA = crotonobetainyl-CoA + H2O
Left side:
- (R)-carnitinyl-CoA [(R)-carnitinyl-CoA(3−)]: CHEBI:60932; formula C28H46N8O18P3S, charge -3; SMILES CC(C)(COP(=O)([O-])OP(=O)([O-])OC[C@H]1O[C@@H](n2cnc3c(N)ncnc32)[C@H](O)[C@@H]1OP(=O)([O-])[O-])[C@@H](O)C(=O)NCCC(=O)NCCSC(=O)C[C@@H](O)C[N+](C)(C)C
Right side:
- crotonobetainyl-CoA [(E)-4-(trimethylammonio)but-2-enoyl-CoA(3−)]: CHEBI:60933; formula C28H44N8O17P3S, charge -3; SMILES CC(C)(COP(=O)([O-])OP(=O)([O-])OC[C@H]1O[C@@H](n2cnc3c(N)ncnc32)[C@H](O)[C@@H]1OP(=O)([O-])[O-])[C@@H](O)C(=O)NCCC(=O)NCCSC(=O)/C=C/C[N+](C)(C)C
- H2O [water]: CHEBI:15377; formula H2O, charge 0; SMILES O
Reaction SMILES (left to right): CC(C)(COP(=O)([O-])OP(=O)([O-])OC[C@H]1O[C@@H](N2C=NC3=C2N=CN=C3N)[C@H](O)[C@@H]1OP(=O)([O-])[O-])[C@@H](O)C(=O)NCCC(=O)NCCSC(=O)C[C@@H](O)C[N+](C)(C)C>>CC(C)(COP(=O)([O-])OP(=O)([O-])OC[C@H]1O[C@@H](N2C=NC3=C2N=CN=C3N)[C@H](O)[C@@H]1OP(=O)([O-])[O-])[C@@H](O)C(=O)NCCC(=O)NCCSC(=O)/C=C/C[N+](C)(C)C.[H]O[H]
Status: approved, chemically balanced.
Gene Ontology function: GO:0140427 crotonobetainyl-CoA hydratase activity
Cross-references: EcoCyc CARNDETRU-RXN; MetaCyc CARNDETRU-RXN; KEGG R10675

Enzymes curated in Swiss-Prot (25 proteins, 25 organisms):
- Escherichia coli (strain K12): caiD, Carnitinyl-CoA dehydratase (P31551; experimental; PMID:11551212)
- Citrobacter koseri (strain ATCC BAA-895 / CDC 4225-83 / SGSC4696): caiD, Carnitinyl-CoA dehydratase (A8ALR7; by sequence model)
- Escherichia coli (strain ATCC 8739 / DSM 1576 / NBRC 3972 / NCIMB 8545 / WDCM 00012 / Crooks): caiD, Carnitinyl-CoA dehydratase (B1IRE0; by sequence model)
- Escherichia coli (strain SMS-3-5 / SECEC): caiD, Carnitinyl-CoA dehydratase (B1LFW9; by sequence model)
- Escherichia coli O157:H7: caiD, Carnitinyl-CoA dehydratase (Q8XA35; by sequence model)
- Escherichia coli O6:H1 (strain CFT073 / ATCC 700928 / UPEC): caiD, Carnitinyl-CoA dehydratase (Q8FLA6; by sequence model)
- Escherichia coli O6:K15:H31 (strain 536 / UPEC): caiD, Carnitinyl-CoA dehydratase (Q0TLV3; by sequence model)
- Proteus mirabilis (strain HI4320): caiD, Carnitinyl-CoA dehydratase (B4EY26; by sequence model)
- Proteus sp. (strain LE138): caiD, Carnitinyl-CoA dehydratase (Q8GB17; by sequence model)
- Salmonella agona (strain SL483): caiD, Carnitinyl-CoA dehydratase (B5F749; by sequence model)
- Salmonella arizonae (strain ATCC BAA-731 / CDC346-86 / RSK2980): caiD, Carnitinyl-CoA dehydratase (A9MR28; by sequence model)
- Salmonella choleraesuis (strain SC-B67): caiD, Carnitinyl-CoA dehydratase (Q57TJ1; by sequence model)
- Salmonella dublin (strain CT_02021853): caiD, Carnitinyl-CoA dehydratase (B5FHG4; by sequence model)
- Salmonella enteritidis PT4 (strain P125109): caiD, Carnitinyl-CoA dehydratase (B5R1Q9; by sequence model)
- Salmonella gallinarum (strain 287/91 / NCTC 13346): caiD, Carnitinyl-CoA dehydratase (B5RGA4; by sequence model)
- Salmonella heidelberg (strain SL476): caiD, Carnitinyl-CoA dehydratase (B4TIG9; by sequence model)
- Salmonella newport (strain SL254): caiD, Carnitinyl-CoA dehydratase (B4T6J5; by sequence model)
- Salmonella paratyphi A (strain AKU_12601): caiD, Carnitinyl-CoA dehydratase (B5BL54; by sequence model)
- Salmonella paratyphi A (strain ATCC 9150 / SARB42): caiD, Carnitinyl-CoA dehydratase (Q5PIL1; by sequence model)
- Salmonella paratyphi B (strain ATCC BAA-1250 / SPB7): caiD, Carnitinyl-CoA dehydratase (A9MYJ5; by sequence model)
- Salmonella paratyphi C (strain RKS4594): caiD, Carnitinyl-CoA dehydratase (C0Q4L2; by sequence model)
- Salmonella schwarzengrund (strain CVM19633): caiD, Carnitinyl-CoA dehydratase (B4TWR3; by sequence model)
- Salmonella typhi: caiD, Carnitinyl-CoA dehydratase (Q8Z9L5; by sequence model)
- Salmonella typhimurium (strain LT2 / SGSC1412 / ATCC 700720): caiD, Carnitinyl-CoA dehydratase (Q8ZRX5; by sequence model)
- Shigella flexneri: caiD, Carnitinyl-CoA dehydratase (P59395; by sequence model)

Literature: PMID:15731894, PMID:11409545, PMID:11551212
